Organism: Escherichia coli O157:H7 (strain EC4115 / EHEC)

Member: Glycerol-3-phosphate dehydrogenase [NAD(P)+], gene gpsA (ECH74115_4981), UniProt B5YWB0, EC 1.1.1.94
  dihydroxyacetone phosphate + NADH + H(+) => sn-glycerol 3-phosphate + NAD(+) [RHEA:11092]
  dihydroxyacetone phosphate + NADPH + H(+) => sn-glycerol 3-phosphate + NADP(+) [RHEA:11096]
  Location: Cytoplasm
  Evidence for the pathway: by sequence model

Pathway: glycerophospholipid metabolism (membrane lipid metabolism) in Escherichia coli O157:H7 (strain EC4115 / EHEC).
